MNXR173308: UDPglucose:4-hydroxymandelonitrile glucosyltransferase

Reaction: UDP (MNXM1102128) + H(+) (MNXM1) + taxiphyllin (MNXM735838) = UDP-alpha-D-glucose (MNXM1364019) + (S)-4-hydroxymandelonitrile (MNXM768)
Mass and charge balanced.
EC numbers: 2.4.1.178 (hydroxymandelonitrile glucosyltransferase)

The same reaction in each source database:
- ModelSEED rxn15358 (UDPglucose:4-hydroxymandelonitrile glucosyltransferase; R02709; UDP-glucose:4-hydroxymandelonitrile glucosyltransferase; cyanohydrin glucosyltransferase; hydroxymandelonitrile glucosyltransferase; uridine diphosphoglucose-cyanohydrin glucosyltransferase): UDP-glucose + (S)-4-Hydroxymandelonitrile = UDP + Taxiphyllin
- ModelSEED rxn17544 (UDP-glucose:4-hydroxymandelonitrile glucosyltransferase; 2.4.1.178-RXN.c; cyanohydrin glucosyltransferase; hydroxymandelonitrile glucosyltransferase; uridine diphosphoglucose-cyanohydrin glucosyltransferase): (S)-4-Hydroxymandelonitrile + UDP-GLUCOSE = UDP + Taxiphyllin
